pat-2
Organism: Caenorhabditis elegans
Protein name: Integrin alpha pat-2

Ligands in cell-cell communication lists:
1. adm-2 (Disintegrin and metalloproteinase domain-containing protein adm-2): listed by Armingol 2022; Cell adhesion; membrane-bound; ADAM to Integrin; putative based on data
2. cle-1: listed by Armingol 2022; Cell adhesion; ecm-component; Collagen to Integrin; literature supported
3. emb-9 (Collagen alpha-1(IV) chain): listed by Armingol 2022; Cell adhesion; ecm-component; Collagen to Integrin; literature supported
4. epi-1 (Laminin-like protein epi-1): listed by Armingol 2022; Cell adhesion; ecm-component; Laminin to Integrin; literature supported
5. lad-2: listed by Armingol 2022; Cell adhesion; membrane-bound; CAMs to Integrin; putative based on literature
6. lam-3 (Laminin subunit alpha lam-3): listed by Armingol 2022; Cell adhesion; ecm-component; Laminin to Integrin; literature supported
7. sax-7: listed by Armingol 2022; Cell adhesion; membrane-bound; CAMs to Integrin; putative based on literature
8. sup-17 (Disintegrin and metalloproteinase domain-containing protein 10 homolog): listed by Armingol 2022; Cell adhesion; membrane-bound; ADAM to Integrin; putative based on literature
9. unc-52 (Basement membrane proteoglycan): listed by Armingol 2022; Cell adhesion; ecm-component; Perlecan (secreted heparan sulfate proteoglycan) to Integrin; literature supported